Organism: Escherichia coli O6:K15:H31 (strain 536 / UPEC)

Sub-pathway: isopentenyl diphosphate from 1-deoxy-D-xylulose 5-phosphate
Step 2 of 6: 2-C-methyl-D-erythritol 4-phosphate cytidylyltransferase, gene ispD (ECP_2729), UniProt Q0TEB1, EC 2.7.7.60
  2-C-methyl-D-erythritol 4-phosphate + CTP + H(+) = 4-CDP-2-C-methyl-D-erythritol + diphosphate [RHEA:13429]
  Evidence for the pathway: by sequence model
Step 3 of 6: 4-diphosphocytidyl-2-C-methyl-D-erythritol kinase, gene ispE (ECP_1256), UniProt Q0TIG2, EC 2.7.1.148
  4-CDP-2-C-methyl-D-erythritol + ATP = 4-CDP-2-C-methyl-D-erythritol 2-phosphate + ADP + H(+) [RHEA:18437]
  Function: Catalyzes the phosphorylation of the position 2 hydroxy group of 4-diphosphocytidyl-2C-methyl-D-erythritol.
  Evidence for the pathway: by sequence model
Step 4 of 6: 2-C-methyl-D-erythritol 2,4-cyclodiphosphate synthase, gene ispF (ECP_2728), UniProt Q0TEB2, EC 4.6.1.12
  4-CDP-2-C-methyl-D-erythritol 2-phosphate = 2-C-methyl-D-erythritol 2,4-cyclic diphosphate + CMP [RHEA:23864]
  Cofactors: a divalent metal cation
  Function: Involved in the biosynthesis of isopentenyl diphosphate (IPP) and dimethylallyl diphosphate (DMAPP), two major building blocks of isoprenoid compounds. Catalyzes the conversion of 4-diphosphocytidyl-2-C-methyl-D-erythritol 2-phosphate (CDP-ME2P) to 2-C-methyl-D-erythritol 2,4-cyclodiphosphate (ME-CPP) with a corresponding release of cytidine 5-monophosphate (CMP).
  Evidence for the pathway: by sequence model
Step 5 of 6: 4-hydroxy-3-methylbut-2-en-1-yl diphosphate synthase (flavodoxin), gene ispG (ECP_2520), UniProt Q0TEX0, EC 1.17.7.3
  (2E)-4-hydroxy-3-methylbut-2-enyl diphosphate + oxidized [flavodoxin] + H2O + 2 H(+) = 2-C-methyl-D-erythritol 2,4-cyclic diphosphate + reduced [flavodoxin] [RHEA:43604]
  Cofactors: [4Fe-4S] cluster
  Evidence for the pathway: by sequence model
Step 6 of 6: 4-hydroxy-3-methylbut-2-enyl diphosphate reductase, gene ispH (ECP_0027), UniProt Q0TLW2, EC 1.17.7.4
  isopentenyl diphosphate + 2 oxidized [2Fe-2S]-[ferredoxin] + H2O = (2E)-4-hydroxy-3-methylbut-2-enyl diphosphate + 2 reduced [2Fe-2S]-[ferredoxin] + 2 H(+) [RHEA:24488]
  dimethylallyl diphosphate + 2 oxidized [2Fe-2S]-[ferredoxin] + H2O = (2E)-4-hydroxy-3-methylbut-2-enyl diphosphate + 2 reduced [2Fe-2S]-[ferredoxin] + 2 H(+) [RHEA:24825]
  Cofactors: [4Fe-4S] cluster
  Evidence for the pathway: by sequence model

Pathway: isopentenyl diphosphate biosynthesis via DXP pathway (isoprenoid biosynthesis) in Escherichia coli O6:K15:H31 (strain 536 / UPEC).
